Possible Homo sapiens genes, matched automatically to the figure's text: HOXA10, VLDLR, BMI1, ROCK1, ROCK2, STAT6, KLF8, MTSS1, FOXO1, APC, PHLPP2, SIAH1, CTNNB1, IGF1, JAK2, STAT3, EGFR, RBAK, PTPRD, CCND1

Caption: The effects of miR-135a on cancer progression and relevant targets and signaling pathways. (A) The miR-135a could inhibit the progression of cancer by targeting various mRNAs, which led to the inactivation of several pathways, including the PI3K/AKT pathway, JAK2/STAT3 pathway, and NF-κB pathway, as well as the activation of the p38 MAPK pathway and the p53 cancer suppressor gene. (B) The miR-135a can also promote cancer development via the activation of the Wnt/β-catenin pathway and STAT3, and the inactivation of phosphoenolpyruvate carboxykinase.
Paper: MiR-135a biogenesis and regulation in malignancy: a new hope for cancer research and therapy. Zhe Cao, et al. Cancer Biol Med. 2020 Aug 15;17(3):569-582. PMC7476096, F3
Pathway figure: Effects of miR-135a on cancer progression and relevant targets and signaling pathways
